Curated lipid reactions of one Homo sapiens enzyme (SwissLipids):

1. (5Z,8Z,11Z,14Z)-eicosatetraenoyl-CoA + 1-acyl-sn-glycero-3-phospho-1D-myo-inositol => CoA + 1-acyl-2-arachidonoyl-sn-glycero-3-phospho-1D-myo-inositol(1-) (RHEA:37016)
2. (9Z,12Z)-octadecadienoyl-CoA + 1-hexadecanoyl-sn-glycero-3-phosphate => 1-hexadecanoyl-2-(9Z,12Z-octadecadienoyl)-sn-glycero-3-phosphate + CoA (RHEA:35912)
3. (9Z)-octadecenoyl-CoA + 1-hexadecanoyl-sn-glycero-3-phosphate => CoA + 1-hexadecanoyl-2-(9Z-octadecenoyl)-sn-glycero-3-phosphate (RHEA:33188)
4. (5Z,8Z,11Z,14Z)-eicosatetraenoyl-CoA + 1-hexadecanoyl-sn-glycero-3-phosphocholine => CoA + 1-hexadecanoyl-2-(5Z,8Z,11Z,14Z-eicosatetraenoyl)-sn-glycero-3-phosphocholine (RHEA:36000)

This is MBOAT7 (Membrane-bound acylglycerophosphatidylinositol O-acyltransferase MBOAT7, Q96N66), Homo sapiens.